Organism: Homo sapiens
Source: UbiBrowser, known E3 ligase substrates

Substrates (2):
- WNK1 (WNK lysine deficient protein kinase 1): PMID 23387299
- WNK4 (WNK lysine deficient protein kinase 4): PMID 23453970

E3 family: BTB_3
E3 ubiquitin ligase: KLHL3 (kelch like family member 3)
